Causal activity model. Organism: Mus musculus.

1. activity of Pmfbp1 [direct assay: PMID 30298696]
   occurs in: testis [PMID 30298696]
2. activity of Pmfbp1 [direct assay: PMID 30298696]
   occurs in: sperm head-tail coupling apparatus [PMID 30298696]
3. activity of Pmfbp1 [mutant phenotype: PMID 30298696]
   is causally upstream of or within spermatogenesis [mutant phenotype: PMID 30298696]
4. activity of Pmfbp1 [mutant phenotype: PMID 30298696]
   is causally upstream of or within gene expression [mutant phenotype: PMID 30298696]
5. activity of Pmfbp1 [mutant phenotype: PMID 30298696]
   is causally upstream of or within spermatid development [mutant phenotype: PMID 30298696]
Other statements:
- Pmfbp1
- molecular_function
- sperm head-tail coupling apparatus
- testis

Gene products: Pmfbp1

Model: Pmfbp1 mouse PMID:30298696